Pigr, polymeric immunoglobulin receptor (Mus musculus)

Lipid-related gene in the LIPID MAPS Proteome Database (LMP004831). Gene ID 18703. UniProt O70570.

Synonyms: -
Map Location: 1 E3 1 56.89 cM
Function: This receptor binds polymeric IgA and IgM at the basolateral surface of epithelial cells. The complex is then transported across the cell to be secreted at the apical surface. During this process a cleavage occurs that separates the extracellular (known as the secretory component) from the transmembrane segment (By similarity). {ECO:0000250}.
Similarity: Contains 5 Ig-like V-type (immunoglobulin-like) domains. {ECO:0000305}.
Subcellular Location: Cell membrane; Single-pass type I membrane protein.
Subcellular Location: Secretory component: Secreted.
KEGG pathways: Intestinal immune network for IgA production
GO function: polymeric immunoglobulin receptor activity (IEA)
GO process: detection of chemical stimulus involved in sensory perception of bitter taste (IEA); epidermal growth factor receptor signaling pathway (IEA); immunoglobulin transcytosis in epithelial cells mediated by polymeric immunoglobulin receptor (IEA); receptor clustering (IEA); retina homeostasis (IEA)
GO component: extracellular space (IEA); extracellular vesicular exosome (IEA); integral component of membrane (IEA); plasma membrane (IEA); receptor complex (ISO)
Domains: Immunoglobulin V-set domain; Immunoglobulin subtype; Immunoglobulin-like domain; Immunoglobulin-like fold